Molybdopterin biosynthesis in Salmonella agona (strain SL483)

Class: Cofactor biosynthesis

Member: GTP 3',8-cyclase, gene moaA (SeAg_B0837), UniProt B5F079, EC 4.1.99.22
  GTP + AH2 + S-adenosyl-L-methionine = (8S)-3',8-cyclo-7,8-dihydroguanosine 5'-triphosphate + 5'-deoxyadenosine + L-methionine + A + H(+) [RHEA:49576]
  Cofactors: [4Fe-4S] cluster
  Evidence for the pathway: by sequence model
Member: Cyclic pyranopterin monophosphate synthase, gene moaC (SeAg_B0839), UniProt B5F081, EC 4.6.1.17
  (8S)-3',8-cyclo-7,8-dihydroguanosine 5'-triphosphate = cyclic pyranopterin phosphate + diphosphate [RHEA:49580]
  Function: Catalyzes the conversion of (8S)-3',8-cyclo-7,8-dihydroguanosine 5'-triphosphate to cyclic pyranopterin monophosphate (cPMP).
  Evidence for the pathway: by sequence model
